hsa-miR-20;hsa-miR-20a
Organism: Homo sapiens
Identifier: MIMAT0000075

Regulation collected from pathway and interaction resources:
MYC (Myc proto-oncogene protein) activates (majority of sources) or inhibits hsa-miR-20;hsa-miR-20a [TransmiR; PMID 17943719, 19066217, 20878079]
CCND1 (G1/S-specific cyclin-D1) induces transcription of hsa-miR-20;hsa-miR-20a [TransmiR; PMID 18695042, 28090171]
E2F1 (Transcription factor E2F1) induces transcription of hsa-miR-20;hsa-miR-20a [TransmiR; PMID 17135249, 19066217]
MYCN (N-myc proto-oncogene protein) induces transcription of hsa-miR-20;hsa-miR-20a [TransmiR; PMID 17943719, 19351822]
AR (Androgen receptor) induces transcription of hsa-miR-20;hsa-miR-20a [TransmiR; PMID 27501757]
BMPR1A (Bone morphogenetic protein receptor type-1A) induces transcription of hsa-miR-20;hsa-miR-20a [TransmiR; PMID 24068957]
CEBPB (CCAAT/enhancer-binding protein beta) represses transcription of hsa-miR-20;hsa-miR-20a [TransmiR; PMID 26868909]
E2F2 (Transcription factor E2F2) induces transcription of hsa-miR-20;hsa-miR-20a [TransmiR; PMID 17135249]
E2F3 (Transcription factor E2F3) induces transcription of hsa-miR-20;hsa-miR-20a [TransmiR; PMID 17135249]
ELK1 (ETS domain-containing protein Elk-1) induces transcription of hsa-miR-20;hsa-miR-20a [TransmiR; PMID 26472816]
ESR1 (Estrogen receptor) induces transcription of hsa-miR-20;hsa-miR-20a [TransmiR; PMID 19706389]
HES1 (Transcription factor HES-1) induces transcription of hsa-miR-20;hsa-miR-20a [TransmiR; PMID 23998804]
HIF1A (Hypoxia-inducible factor 1-alpha) represses transcription of hsa-miR-20;hsa-miR-20a [TransmiR; PMID 26165754]
MAPK14 (Mitogen-activated protein kinase 14) regulates transcription of hsa-miR-20;hsa-miR-20a [TransmiR; PMID 22828869]
MAX (Protein max) represses transcription of hsa-miR-20;hsa-miR-20a [TransmiR; PMID 21806958]
MNT (Max-binding protein MNT) represses transcription of hsa-miR-20;hsa-miR-20a [TransmiR; PMID 21806958]
MXI1 (Max-interacting protein 1) represses transcription of hsa-miR-20;hsa-miR-20a [TransmiR; PMID 21806958]
NANOG (Homeobox protein NANOG) induces transcription of hsa-miR-20;hsa-miR-20a [TransmiR; PMID 25392304]
NKX2-5 (Homeobox protein Nkx-2.5) induces transcription of hsa-miR-20;hsa-miR-20a [TransmiR; PMID 19148830]
PIM1 (Serine/threonine-protein kinase pim-1) induces transcription of hsa-miR-20;hsa-miR-20a [TransmiR; PMID 23749113]
RELA (Transcription factor p65) induces transcription of hsa-miR-20;hsa-miR-20a [TransmiR; PMID 20144951]
RUNX1 (Runt-related transcription factor 1) represses transcription of hsa-miR-20;hsa-miR-20a [TransmiR; PMID 17589498]
SMAD3 (SMAD family member 3) induces transcription of hsa-miR-20;hsa-miR-20a [TransmiR; PMID 24378993]
SP1 (Transcription factor Sp1) regulates transcription of hsa-miR-20;hsa-miR-20a [TransmiR; PMID 21806958]
SPI1 (Transcription factor PU.1) represses transcription of hsa-miR-20;hsa-miR-20a [TransmiR; PMID 21897363]
SREBF2 (Sterol regulatory element-binding protein 2) induces transcription of hsa-miR-20;hsa-miR-20a [TransmiR; PMID 25550454]
STAT3 (Signal transducer and activator of transcription 3) induces transcription of hsa-miR-20;hsa-miR-20a [TransmiR; PMID 19390056]
STAT5A (Signal transducer and activator of transcription 5A) induces transcription of hsa-miR-20;hsa-miR-20a [TransmiR; PMID 22389215]
TAF15 (TATA-binding protein-associated factor 2N) regulates transcription of hsa-miR-20;hsa-miR-20a [TransmiR; PMID 23128393]
TFAP2A (Transcription factor AP-2-alpha) induces transcription of hsa-miR-20;hsa-miR-20a [TransmiR; PMID 24068957]
TLX1 (T-cell leukemia homeobox protein 1) induces transcription of hsa-miR-20;hsa-miR-20a [TransmiR; PMID 19148830]
TLX3 (T-cell leukemia homeobox protein 3) induces transcription of hsa-miR-20;hsa-miR-20a [TransmiR; PMID 19148830]
TP53 (Cellular tumor antigen p53) represses transcription of hsa-miR-20;hsa-miR-20a [TransmiR; PMID 19696742]